Reaction: Extracellular lipopolysaccharide group O:42 with a long O antigen polysaccharide (MNXM1092132) + undecaprenyl diphosphate (MNXM1364680) = Periplasmic O antigen group O:42 polysaccharide with a long chain length (25 repeat units) (MNXM1092340) + Core oligosaccharide lipid A (MNXM47647)
Not balanced or not checked.
Compounds:
- Extracellular lipopolysaccharide group O:42 with a long O antigen polysaccharide (MNXM1092132; biggM:LPS42__L)
- undecaprenyl diphosphate (MNXM1364680; chebi:53042), C55H92O7P2, charge 0, SMILES CC(C)=CCCC(C)=CCCC(C)=CCCC(C)=CCCC(C)=CCCC(C)=CCCC(C)=CCCC(C)=CCCC(C)=CCCC(C)=CCCC(C)=CCOP(=O)(O)OP(=O)(O)O
- Periplasmic O antigen group O:42 polysaccharide with a long chain length (25 repeat units) (MNXM1092340; biggM:OA42__L)
- Core oligosaccharide lipid A (MNXM47647; biggM:colipa), C176H307N2O100P4, charge -7, SMILES CCCCCCCCCCCCCC(=O)OC(CCCCCCCCCCC)CC(=O)OC1C(NC(=O)CC(CCCCCCCCCCC)OC(=O)CCCCCCCCCCC)C(OCC2OC(OP(=O)([O-])O)C(NC(=O)CC(O)CCCCCCCCCCC)C(OC(=O)CC(O)CCCCCCCCCCC)C2O)OC(COC2(C(=O)[O-])CC(OC3(C(=O)[O-])CC(OC4(C(=O)[O-])CC(O)C(O)C(C(O)CO)O4)C(OC4OC(C)C(O)C(O)C4O)C(C(O)CO)O3)C(OC3OC(C(O)CO)C(OP(=O)([O-])O)C(OC4OC(C(O)COC5OC(C(O)CO)C(O)C(O)C5O)C(OP(=O)([O-])O)C(OC5OC(COC6OC(CO)C(O)C(O)C6O)C(O)C(OC6OC(CO)C(O)C(O)C6OC6OC(COC7OC(C(O)CO)C(O)C(O)C7O)C(O)C(O)C6O)C5O)C4O)C3O)C(C(O)CO)O2)C1OP(=O)([O-])O

The same reaction in each source database:
- BiGG: H+ + Undecaprenyl diphosphate + Extracellular lipopolysaccharide group O:42 with a long O antigen polysaccharide = Core oligosaccharide lipid A + Periplasmic O antigen group O:42 polysaccharide with a long chain length (25 repeat units)

Names: Long O-antigen consisting of 25 repeat units group O:42 to lipopolysaccharide ligase

Source identifiers: BiGG OA42LL
MetaNetX MNXR159947
